Elmo1: innate immunity interactions
Curated in InnateDB. Organism: Mus musculus.

Elmo1 interacts with Dock1 (physical association). coimmunoprecipitation, epithelial cell, embryonic kidney cell line, PMID 20829512
Elmo1 interacts with Tal1 (physical association; Elmo1 dna). chromatin immunoprecipitation assay, hematopoietic progenitor cell, hematopoietic cell line, PMID 19346495